CTP biosynthesis via de novo pathway in Sinorhizobium medicae (strain WSM419) (Ensifer medicae)

Class: Pyrimidine metabolism

Sub-pathway: UDP from UMP (UMPK route)
Step 1 of 1: Uridylate kinase, gene pyrH (Smed_1133), UniProt A6U8K4, EC 2.7.4.22
  UMP + ATP = UDP + ADP [RHEA:24400]
  Regulation: Allosterically activated by GTP. Inhibited by UTP.
  Location: Cytoplasm
  Evidence for the pathway: by sequence model

Sub-pathway: CTP from UDP
Step 2 of 2: CTP synthase, gene pyrG (Smed_1069), UniProt A6U8E2, EC 6.3.4.2
  UTP + L-glutamine + ATP + H2O = CTP + L-glutamate + ADP + phosphate + 2 H(+) [RHEA:26426]
  L-glutamine + H2O = L-glutamate + NH4(+) [RHEA:15889]
  UTP + NH4(+) + ATP = CTP + ADP + phosphate + 2 H(+) [RHEA:16597]
  Regulation: Allosterically activated by GTP, when glutamine is the substrate; GTP has no effect on the reaction when ammonia is the substrate. The allosteric effector GTP functions by stabilizing the protein conformation that binds the tetrahedral intermediate(s) formed during glutamine hydrolysis. Inhibited by the product CTP, via allosteric rather than competitive inhibition.
  Evidence for the pathway: by sequence model
